Text mining of the figure suggests these Homo sapiens genes: MC4R, AGRP, POMC

Caption: A new model of MC4R microcircuitry. The Yin–Yang model of α-MSH and AgRP action () suggested competitive binding of these peptides to individual MC4R sites (orange box), and anatomical data suggest in regions where these peptides undergo volume release, that competition for binding to the MC4R may occur. New subcellular anatomical data suggest that in the PVH, AgRP synaptic contacts predominate at cell bodies, while POMC synaptic contacts predominate at distal dendrites. Along with the fact that AgRP immunoreactive fibers are only observed in a subset of MC4R expressing nuclei containing POMC-immunoreactive fibers, α-MSH may this often act independently of AgRP (right circle). At these sites, α-MSH may be expected to signal through both cAMP, and Kir7.1. The ability of AgRP to act independently of α-MSH as a potent hyperpolarizing agonist, via regulation of Kir7.1, suggests the likely existence of independent AgRP sites of action (left circle). Another MC4R signaling pathway, involving cAMP/PKA-dependent activation of KATP channels and α-MSH-induced hyperpolarization, has been demonstrated in MC4R neurons in the dorsal motor nucleus of the vagus in the brainstem (bottom right). Thus, α-MSH and AgRP utilize a diversity of signaling modalities to regulate feeding and energy homeostasis through the MC4R. Modified, with permission, from Ghamari-Langroudi M, Digby GJ, Sebag JA, Millhauser GL, Palomino R, Matthews R, Gillyard T, Panaro BL, Tough IR, Cox HM, et al. (2015) G-protein-independent coupling of MC4R to Kir7.1 in hypothalamic neurons. Nature 520 94–98.
Paper: 60 YEARS OF POMC. Erica J P Anderson, et al. J Mol Endocrinol. ;56(4):T157-T174. PMC5027135, F4
Pathway figure: A new model of MC4R microcircuitry
